norflurane
Homo sapiens, Comparative Toxicogenomics Database, MeSH C063006

Interactions in context:
- 4-nitrophenol inhibits the reaction [CYP2E1 protein results in increased oxidation of norflurane] (PMID 1356728)
- CYP2E1 protein results in increased oxidation of norflurane (PMID 1356728)
